MNXR114859: 7alpha-hydroxy-3-oxochol-4-enoyl-CoA hydro-lyase (3-oxochola-4,6-dienoyl-CoA-forming)

Reaction: 3-oxochol-4,6-dien-24-oyl-CoA (MNXM163192) + H2O (WATER) = 7alpha-hydroxy-3-oxochol-4-en-24-oyl-CoA (MNXM163698)
Mass and charge balanced.
Compounds:
- 3-oxochol-4,6-dien-24-oyl-CoA (MNXM163192; chebi:140634), C45H64N7O18P3S, charge -4, SMILES C[C@H](CCC(=O)SCCNC(=O)CCNC(=O)[C@H](O)C(C)(C)COP(=O)([O-])OP(=O)([O-])OC[C@H]1O[C@@H](N2C=NC3=C2N=CN=C3N)[C@H](O)[C@@H]1OP(=O)([O-])[O-])[C@H]1CC[C@H]2[C@@H]3C=CC4=CC(=O)CC[C@]4(C)[C@H]3CC[C@]12C
- H2O (WATER; mnx:WATER), H2O, charge 0, SMILES [H]O[H]
- 7alpha-hydroxy-3-oxochol-4-en-24-oyl-CoA (MNXM163698; chebi:140636), C45H66N7O19P3S, charge -4, SMILES C[C@H](CCC(=O)SCCNC(=O)CCNC(=O)[C@H](O)C(C)(C)COP(=O)([O-])OP(=O)([O-])OC[C@H]1O[C@@H](N2C=NC3=C2N=CN=C3N)[C@H](O)[C@@H]1OP(=O)([O-])[O-])[C@H]1CC[C@H]2[C@@H]3[C@H](O)CC4=CC(=O)CC[C@]4(C)[C@H]3CC[C@]12C
EC numbers: 4.2.1.106 (bile-acid 7alpha-dehydratase)

The same reaction in each source database:
- KEGG R11566 (7alpha-hydroxy-3-oxochol-4-enoyl-CoA hydro-lyase (3-oxochola-4,6-dienoyl-CoA-forming)): 7alpha-Hydroxy-3-oxochol-4-en-24-oyl-CoA <=> 3-Oxochola-4,6-dien-24-oyl-CoA + H2O
- MetaCyc RXN-17401: 7alpha-hydroxy-3-oxochol-4-en-24-oyl-CoA => 3-oxochol-4,6-dien-24-oyl-CoA + H2O
- Rhea 65348: 7alpha-hydroxy-3-oxochol-4-en-24-oyl-CoA = 3-oxochol-4,6-dien-24-oyl-CoA + H2O
- ModelSEED rxn43831: 7alpha-hydroxy-3-oxochol-4-en-24-oyl-CoA = H2O + 3-oxo-delta4,6-7-deoxy-chenodeoxycholoyl-CoA
